Organism: Erwinia tasmaniensis (strain DSM 17950 / CFBP 7177 / CIP 109463 / NCPPB 4357 / Et1/99)

Sub-pathway: S-adenosylmethioninamine from S-adenosyl-L-methionine
Step 1 of 1: S-adenosylmethionine decarboxylase proenzyme, gene speD (ETA_08300), UniProt B2VD29, EC 4.1.1.50
  S-adenosyl-L-methionine + H(+) = S-adenosyl 3-(methylsulfanyl)propylamine + CO2 [RHEA:15981]
  Cofactors: pyruvate
  Evidence for the pathway: by sequence model

Pathway: S-adenosylmethioninamine biosynthesis (amine and polyamine biosynthesis) in Erwinia tasmaniensis (strain DSM 17950 / CFBP 7177 / CIP 109463 / NCPPB 4357 / Et1/99).
